Xylene degradation in Streptomyces coelicolor A3(2)
Subsystem of Sco-GEM, a genome-scale metabolic model of Streptomyces coelicolor A3(2). It holds 1 reaction and 3 genes.
The model file names no subsystems; reactions are grouped by the subsystem or pathway that their identifiers have in BiGG, VMH, KEGG or MetaCyc, so a group may be only a fragment of its pathway.

- H2O + NAD+ + p-cumicaldehyde -> 2 H+ + NADH + p-cumate in the cytoplasm. cumic aldehyde dehydrogenase (EC 1.2.1.29), encoded by SCI35.34c or SCI30A.27c or G_SCO7139. KEGG R05235; MetaNetX MNXR109411.

Genes: SCI35.34c, SCI30A.27c, G_SCO7139